Pathway figure: The main cell signalling pathway mechanisms reportedly disrupted by hyperglycaemia-associated oxidative stress and AGEs in MSCs, osteoblasts and osteocytes, potentially contributing to impaired bone healing in T2DM patients
Paper: Role of oxidative stress in impaired type II diabetic bone repair: scope for antioxidant therapy intervention?. Pui Li, et al. Front Dent Med. 2024;5(NA). PMC11797775, F2
Candidate Homo sapiens genes, from OCR of the figure and alias matching: APC, CAT, PDK1, MTOR, RUNX2

Caption: Summary of the main cell signalling pathway mechanisms reportedly disrupted by hyperglycaemia-associated oxidative stress and AGEs in MSCs, osteoblasts and osteocytes, potentially contributing to impaired bone healing in T2DM patients. ERK1/2, extracellular signal-regulated kinase; JNK, c-Jun N-terminal kinase; NF-κB, nuclear factor κB; PI3K, phosphoinositide 3-kinase
